Reaction: O2 + Phenyllactate <-> H2O2 + Phenylpyruvate (SABIO-RK)

Rattus norvegicus: (S)-2-hydroxy-acid oxidase (EC 1.1.3.15), Hao2 (Q07523). Source: Rat kidney L-alpha-hydroxy acid oxidase: isolation of enzyme with one flavine coenzyme per two subunits (PMID 1148170).
  Phenyllactate + O2 => H2O2 + Phenylpyruvate; tissue kidney; rate law Michaelis-Menten; pH 8.4, 25 °C; Vmax 1.833e-07 mol s^-1 g^-1, Km(Phenyllactate) 0.071 M
Rattus norvegicus: (S)-2-hydroxy-acid oxidase (EC 1.1.3.15), Hao2 (Q07523). Source: Rat kidney L-2-hydroxyacid oxidase. Structural and mechanistic comparison with flavocytochrome b2 from baker's yeast (PMID 3061453).
  O2 + Phenyllactate => H2O2 + Phenylpyruvate; tissue kidney; pH 7, 30 °C; Km(Phenyllactate) 0.0001 ± 3e-05 M, Vmax 5.5e-05 ± 1.667e-06 katal g^-1
  Phenyllactate + O2 => Phenylpyruvate + H2O2; tissue kidney; pH 7.5, 30 °C; Km(Phenyllactate) 0.0001 ± 2e-05 M, Vmax 0.0002367 ± 1.5e-05 katal g^-1